STAT5B
Organism: Homo sapiens

Complexes listed under this subunit:
STAT5B homodimer complex: STAT5B x2 [CORUM, PDB; PMID 10594041; PDB:6mbw, PDB:6mbz]
STAT5A/STAT5B complex: STAT5A, STAT5B [ComplexPortal, hu.MAP2; PMID 14755292, 24058793]